nylon-6 oligomer degradation

Organisms with evidence: Paenarthrobacter ureafaciens, Acinetobacter johnsonii
Source: MetaCyc

Identifier: P621-PWY
Synonyms: caprolactam degradation
Pathway class: Degradation/Utilization/Assimilation - Other
Expected taxonomic range: Bacteria

Steps:
1. nylon-6 polymer + H2O => a nylon-6 linear oligomer (EC 3.5.1.117; RXN-14376)
   enzyme: 6-aminohexanoate oligomer endohydrolase, gene not recorded (protein 6-aminohexanoate oligomer hydrolase polypeptide I + 6-aminohexanoate oligomer hydrolase polypeptide II)
   enzyme: 6-aminohexanoate oligomer endohydrolase [Arthrobacter sp. KI72], encoded by nylC
2. a nylon-6 linear oligomer + H2O => 6-aminohexanoate (EC 3.5.1.46; RXN-14377)
   enzyme: 6-aminohexanoate oligomermer exohydrolase, gene not recorded (protein 6-aminohexanoate linear dimer hydrolase subunit); inhibited by diisopropyl fluorophosphate, p-chloromercuribenzoate
   enzyme: 6-aminohexanoate oligomermer exohydrolase [Arthrobacter sp. KI72], encoded by nylB
3. 6-aminohexanoate cyclic dimer + H2O => 6-aminohexanoate linear dimer (EC 3.5.2.12; 3.5.2.12-RXN)
   enzyme: 6-aminohexnoate cyclic dimer hydrolase, gene not recorded (protein 6-aminohexanoate cyclic dimer subunit)
   enzyme: 6-aminohexnoate cyclic dimer hydrolase [Arthrobacter sp. KI72], encoded by nylA
4. 6-aminohexanoate linear dimer + H2O => 2 6-aminohexanoate (EC 3.5.1.46; RXN-3962)
   enzyme: 6-aminohexanoate linear dimer hydrolase, gene not recorded (protein 6-aminohexanoate linear dimer hydrolase subunit); inhibited by p-chloromercuribenzoate, diisopropyl fluorophosphate
   enzyme: 6-aminohexanoate linear dimer hydrolase [Arthrobacter sp. KI72], encoded by nylB
5. 6-caprolactam + H2O => 6-aminohexanoate (EC 3.5.2.-; R561-RXN; spontaneous)
6. 6-aminohexanoate + 2-oxoglutarate <=> 6-oxohexanoate + L-glutamate (EC 2.6.1.116; R562-RXN)
   enzyme: 6-aminohexanoate aminotransferase, gene not recorded
   enzyme: 6-aminohexanoate transaminase [Arthrobacter sp. KI72], encoded by nylD
   follows step 2, 4
7. 6-oxohexanoate + H2O + NADP+ => 2 H+ + adipate + NADPH (EC 1.2.1.63; 6-OXOHEXANOATE-OXIDATION-RXN)
   enzyme: 6-oxohexanoate dehydrogenase, gene not recorded
   enzyme: 6-oxohexanoate dehydrogenase [Acinetobacter sp. NCIMB9871], encoded by chnE (ACNJC6_02272)
   enzyme: 6-oxohexanoate dehydrogenase [Arthrobacter sp. KI72], encoded by nylE

Genes (6): nylC, nylB, nylA, nylD, chnE, nylE
